Mechanism by which circFKBP8(5S,6) and its encoded protein cFKBP8 promote CUMS susceptibility in mice
circFKBP8(5S,6)-encoded protein promotes stress susceptibility in mice by down-regulating dopamine D3 receptor expression and its downstream AMPK/mTOR/ULK1 autophagy signaling. Dandan Xu, et al. Genes Dis. 2026 Mar;13(2). PMC12741372, F7

Schematic diagram of the mechanism by which circFKBP8(5S,6) and its encoded protein cFKBP8 promote CUMS susceptibility in mice. circFKBP8(5S,6) or its encoded protein cFKBP8 is known to promote CUMS susceptibility in mice by down-regulating the expression of DRD3 and inhibiting its downstream AMPK/ULK1 (Ser555) pathway and the AMPK/mTOR/ULK1 (Ser757) pathway, which down-regulate neuronal autophagy levels. Figure 7 was created with BioRender.com. CUMS, chronic unpredictable mild stress; DRD3, dopamine D3 receptor; AMPK, adenosine 5′-monophosphate-activated protein kinase; mTOR, mammalian target of rapamycin; ULK1, unc-51-like kinase 1

Text mining of the figure suggests these Homo sapiens genes: PRL, DRD3, MTOR, ULK1
Text mining of the figure suggests these Mus musculus genes: Prl, Drd3, Mtor, Ulk1
